Organism: Homo sapiens
Modification: deubiquitination

Substrates and sites (the sources may list a subunit or partner of the modifying enzyme):
1. UCK1: Lys81 [SIGNOR; PMID 31938050]

Enzyme: USP28
Protein name: Ubiquitin carboxyl-terminal hydrolase 28